Plecanatide (USAN/INN)
KEGG drug D09948
Also called: Trulance (TN)

Properties
  Formula: C65H104N18O26S4
  Exact mass: 1680.6252
  Mol weight: 1681.90
  Type: Peptide
  Sequence: Asn Asp Glu Cys Glu Leu Cys Val Asn Val Ala Cys Thr Gly Cys Leu (Disulfide bridge: 4-12, 7-15)

Efficacy
  Peristaltic accelerator, Enterotoxin receptor agonist

Diseases
  Irritable bowel syndrome

Targets
  GUCY2C

Classification
  Anatomical Therapeutic Chemical (ATC) classification > A ALIMENTARY TRACT AND METABOLISM > A06 DRUGS FOR CONSTIPATION > A06A DRUGS FOR CONSTIPATION > A06AX Other drugs for constipation > A06AX07 Plecanatide
  USP drug classification > Gastrointestinal Agents > Anti-constipation Agents > Plecanatide
  Target-based classification of drugs > Enzymes > Lyases (EC4) > Phosphorus-oxygen lyases > GUCY2C
  New drug approvals in the USA [br08319.html] > New molecular entities and new therapeutic biological products
  New drug approvals in the USA, Europe and Japan [br08328.html] > Approval dates by FDA, EMA and PMDA

Comment
  synthetic analog of Uroguanylin
  Chronic constipation, irritable bowel syndrome with constipation
  ATC code: A06AX07
  Product: D09948<US>

Cross-references
  CAS: 467426-54-6
  PubChem: 124490630
